Vitamin B6 metabolism in Corynebacterium striatum
Subsystem of iCstr1116FB23 (BioModels MODEL2304270004), a genome-scale metabolic model of Corynebacterium striatum. It holds 8 reactions and 4 genes.

reaction | equation | compartment | EC | gene rule | PMID
HYPOE: Hypothetical enyme | H2O + Pyridoxamine 5'-phosphate => Phosphate + Pyridoxamine | default | 3.1.3.74 | - | -
PYDAMK: Pyridoxamine kinase | ATP + Pyridoxamine => ADP + H+ + Pyridoxamine 5'-phosphate | default | 2.7.1.35 | I6I73_11050 | -
PDXPP: Pyridoxine 5-phosphate phosphatase | H2O + Pyridoxine 5'-phosphate => Phosphate + Pyridoxine | default | 3.1.3.74 | - | -
PYDXNK: Pyridoxine kinase | ATP + Pyridoxine => ADP + H+ + Pyridoxine 5'-phosphate | default | 2.7.1.35 | I6I73_11050 | -
PYDXNO: Pyridoxine oxidase | O2 + Pyridoxine => Hydrogen peroxide + Pyridoxal | default | 1.1.3.12, 1.4.3.5 | I6I73_08080 | -
PYDXK: Pyridoxal kinase | ATP + Pyridoxal => ADP + H+ + Pyridoxal 5'-phosphate | default | 2.7.1.35 | I6I73_11050 | -
PYDXPP: Pyridoxal 5-phosphate phosphatase | H2O + Pyridoxal 5'-phosphate => Phosphate + Pyridoxal | default | 3.1.3.74 | I6I73_11245 | -
PYDXOR: Pyridoxine:NADP+ 4-oxidoreductase | H+ + NADPH + Pyridoxal => NADP+ + Pyridoxine | default | 1.1.1.65 | I6I73_06290 | -